Organisms with evidence: Pseudomonas sp. YL
Source: MetaCyc
The source copy stores no step order; order and directions below are inferred from shared metabolites.

Reaction steps:
1. 2-chloroacrylate + H2O => 2-chloro-2-hydroxypropanoate (EC 4.2.1.-)
   enzyme: 2-chloroacrylate hydratase [Pseudomonas sp. YL], encoded by caa67_YL (D9N1A8); cofactors: FADH2
2. 2-chloro-2-hydroxypropanoate => pyruvate + chloride + H+ (spontaneous)

Genes (1): caa67_YL

Pathway name: 2-chloroacrylate degradation II

Identifier: PWY-7428
Pathway class: 2-Chloroacrylate-Degradation
Expected taxonomic range: Bacteria
Key reactions: 2-chloroacrylate hydratase
